epoxypseudoisoeugenol-2-methylbutanoate biosynthesis

Source: MetaCyc pathway diagram

Processes:
1. acetyl-CoA + 4-coumaryl alcohol => coenzyme A + coumaryl acetate
   catalysed by: coniferyl alcohol acetyltransferase / p-coumaryl alcohol acetyltransferase; Atf1p [membrane]
2. coumaryl acetate + NADPH => acetate + NADP+ + trans-anol
   catalysed by: anol synthase (multifunctional) (inhibited by Cu2+, Zn2+, Fe2+)
3. SAM + trans-anol => t-anethole + SAH + H+
   catalysed by: SAM isoeugenol O-methyltransferase [multifunctional] (inhibited by Cu2+, Zn2+); anol O-methyltransferase; AOMT (needs or is activated by Mg2+, dithioerythritol) (inhibited by SAH, EDTA)
4. H2O + t-anethole => pseudoisoeugenol
5. 2-methylbutanoate + pseudoisoeugenol => epoxypseudoisoeugenol-2-methylbutanoate

Identifier: PWY-5882
